Transposon Ty2-OR1 Gag-Pol polyprotein (TY2B-OR1, YOR192C-B, UniProt Q12113); also called TY2A-TY2B, Transposon Ty2 TYA-TYB polyprotein, Capsid protein, CA, Ty2 protease, PR, Integrase, IN, Reverse transcriptase/ribonuclease H, RT, RT-RH

Organism: Saccharomyces cerevisiae S288C
EC: 3.4.23.-, 2.7.7.49, 2.7.7.7, 3.1.26.4
Location: Cytoplasm. Nucleus
General function: Involved in DNA binding
Specific function: Integrase (IN) targets the VLP to the nucleus, where a subparticle preintegration complex (PIC) containing at least integrase and the newly synthesized dsDNA copy of the retrotransposon must transit the nuclear membrane. Once in the nucleus, integrase performs the integration of the dsDNA into the host genome

Pathways:
Pyrimidine metabolism (PW002469); Purine metabolism (ec00230); Pyrimidine metabolism (ec00240)

Metabolites:
Pyrophosphate; Thiamine; hydron; water

Gene Ontology:
Component: cell part; intracellular part; cytoplasm
Function: RNA binding; DNA binding; binding; nucleic acid binding
Process: DNA metabolic process; DNA integration; metabolic process; macromolecule metabolic process; cellular macromolecule metabolic process

References:
PMID 9169874, PMID 9582191, PMID 16093660